BKCa-beta2AR complex
Rattus norvegicus, CORUM

Functions: cation transmembrane transporter activity; cation transport; ion channel activity; G-protein coupled receptor signaling pathway; response to stimulus
Cell line: brain
Purification: coimmunoprecipitation
Reference: PMID 15141163

Subunits (2):
- Adrb2 (adrenoceptor beta 2): Beta-2 adrenergic receptor
- Kcnma1 (potassium calcium-activated channel subfamily M alpha 1): Calcium-activated potassium channel subunit alpha-1
